# T-cell surface glycoprotein CD3 delta chain
KEGG ortholog K06450
Symbol: CD3D

Pathways:
* Hematopoietic cell lineage (map04640)
* Th1 and Th2 cell differentiation (map04658)
* Th17 cell differentiation (map04659)
* T cell receptor signaling pathway (map04660)
* Chagas disease (map05142)
* Measles (map05162)
* Human T-cell leukemia virus 1 infection (map05166)
* Epstein-Barr virus infection (map05169)
* Human immunodeficiency virus 1 infection (map05170)
* PD-L1 expression and PD-1 checkpoint pathway in cancer (map05235)
* Primary immunodeficiency (map05340)

Diseases:
* T-B+Severe combined immunodeficiency (H00091)

Functional classification:
* KEGG Orthology (KO) > Brite Hierarchies > Protein families: signaling and cellular processes > CD molecules
* CD molecules > Proteins

Genes in model organisms:
* Homo sapiens (human): CD3D
* Mus musculus (house mouse): Cd3d
* Rattus norvegicus (rat): Cd3d

References:
* Tunnacliffe A et al. T3 delta pre-mRNA is transcribed from a non-TATA promoter and is alternatively spliced in human T cells. EMBO J 5:1245-52 (1986) PMID:3488209
* de Saint Basile G et al. Severe combined immunodeficiency caused by deficiency in either the delta or the epsilon subunit of CD3. J Clin Invest 114:1512-7 (2004) doi:10.1172/JCI22588
